Regulated entity: GCLC
Type: protein
Organism: Homo sapiens
Identifier: P48506
Protein name: Glutamate--cysteine ligase catalytic subunit

Curated causal relations that act on it:
- MTF1 (Metal regulatory transcription factor 1) increases the expression of GCLC by transcriptional regulation (indirect).
  Evidence (PMID 15378601; Homo sapiens): MRE-binding transcription factor-1 (MTF-1) is a highly conserved heavy metal-induced transcriptional activator. MTF-1 also activates transcription in response to oxidative stress and regulates the expression of several cytoprotective factor genes, including MT, gamma-glutamylcysteine synthetase, and Cu/Zn-superoxide dismutase.
- NFE2L2 (Nuclear factor erythroid 2-related factor 2) increases the expression of GCLC by transcriptional regulation.
  Evidence (PMID 39534872; Homo sapiens): NFE2L2 is stabilized and translocates to the nucleus, where it dimerizes with sMAF proteins. This complex binds to AREs to mediate the transcription of genes involved in iron metabolism, GSH metabolism, and ROS detoxification.Importantly, GCLC, GCLM, GSS, and GSR are transcriptional targets of NFE2L2. Their upregulation is implicated in conferring resistance to ferroptosis across various contexts, including chemotherapy and radiation therapy
  Evidence (PMID 24024136; Homo sapiens): In both models, the inducer-modified and Nrf2-bound Keap1 is inactivated and, consequently, newly synthesized Nrf2 proteins bypass Keap1 and translocate into the nucleus, bind to the ARE and drive the expression of Nrf2 target genes such as NAD(P)H quinone oxidoreductase 1 (NQO1), heme oxygenase 1 (HMOX1), glutamate-cysteine ligase (GCL) and glutathione S transferases (GSTs).
- NFE2L2 (Nuclear factor erythroid 2-related factor 2) represses the expression of GCLC by transcriptional regulation (indirect).
  Evidence (PMID 22459801; Homo sapiens): Different expression pattern of Nrf2 regulated genes in end-stage liver disease samples were observed: glutamate-cysteine ligase (GCLC) and glutathione-S-transferase A1 (GSTA1) were significantly down-regulated in most liver disease groups, whereas heme oxidase 1 (HMOX1) and NAD(P)H dehydrogenase [quinone] 1 (NQO1) were not significantly suppressed.